An enzyme

Reaction
ATP + 1D-myo-inositol 1,3,4,5,6-pentakisphosphate = ADP + 1D-myo-inositol hexakisphosphate

Reactions in KEGG
Phytic acid + ADP <=> 1D-myo-Inositol 1,3,4,5,6-pentakisphosphate + ATP (R05202)

Substrates
ATP; 1D-myo-inositol 1,3,4,5,6-pentakisphosphate

Products
ADP; 1D-myo-inositol hexakisphosphate

Pathways
Inositol phosphate metabolism (map00562)
Metabolic pathways (map01100)

The enzyme described above: inositol-pentakisphosphate 2-kinase
EC 2.7.1.158
Class: Transferases > Transferring phosphorus-containing groups > Phosphotransferases with an alcohol group as acceptor
Systematic name: ATP:1D-myo-inositol 1,3,4,5,6-pentakisphosphate 2-phosphotransferase
Also called: IP5 2-kinase; Gsl1p; Ipk1p; inositol polyphosphate kinase; inositol 1,3,4,5,6-pentakisphosphate 2-kinase; Ins(1,3,4,5,6)P5 2-kinase

Comment
The enzyme can also use Ins(1,4,5,6)P4 [2] and Ins(1,4,5)P3 [3] as substrate. Inositol hexakisphosphate (phytate) accumulates in storage protein bodies during seed development and, when hydrolysed, releases stored nutrients to the developing seedling before the plant is capable of absorbing nutrients from its environment [5].

Orthologs
inositol-pentakisphosphate 2-kinase (IPK1, K19786): budding yeast IPK1
inositol-pentakisphosphate 2-kinase (IPPK, K10572): human IPPK; Arabidopsis AT1G22100, AT1G58643, AT1G58936, AT1G59312, IPK1

History
EC 2.7.1.158 created 2006

References
York JD et al. A phospholipase C-dependent inositol polyphosphate kinase pathway required for efficient messenger RNA export. Science 285:96-100 (1999) PMID:10390371
Phillippy BQ et al. Purification and some properties of inositol 1,3,4,5,6-Pentakisphosphate 2-kinase from immature soybean seeds. J Biol Chem 269:28393-9 (1994) PMID:7961779
Phillippy BQ et al. Additions and corrections to Purification and some properties of inositol 1,3,4,5,6-pentakisphosphate 2-kinase from immature soybean seeds. J Biol Chem 270:7782 (1997)
Ongusaha PP et al. Inositol hexakisphosphate in Schizosaccharomyces pombe: synthesis from Ins(1,4,5)P3 and osmotic regulation. Biochem J 335 ( Pt 3):671-9 (1998) PMID:9794810
Miller AL et al. Cytoplasmic inositol hexakisphosphate production is sufficient for mediating the Gle1-mRNA export pathway. J Biol Chem 279:51022-32 (2004) PMID:15459192
Stevenson-Paulik J et al. Molecular and biochemical characterization of two plant inositol polyphosphate 6-/3-/5-kinases. J Biol Chem 277:42711-8 (2002) PMID:12226109
